Organisms with evidence: not recorded in this copy
Source: MetaCyc

Reactions in order:
1. ethanedisulfonate + oxygen + NADH => sulfoacetaldehyde + sulfite + NAD+ + H2O
   no enzyme is linked to this step in the database

This is the pathway ethanedisulfonate degradation

Identifier: PWY-6043
Pathway class: Sulfur Compound Metabolism
Expected taxonomic range: Bacteria
